MNXR161714: Phospholipid: diacylglycerol acyltransferase (14:0/20:5(5Z,8Z,11Z,14Z,17Z)/16:0)

Reaction: 1,2-Diacyl-sn-glycerol(14:0/20:5(5Z,8Z,11Z,14Z,17Z)) (MNXM1091508) + Phosphatidylcholine(22:6(4Z,7Z,10Z,13Z,16Z,19Z)/16:0) (MNXM1093810) = 1-22:6(4Z,7Z,10Z,13Z,16Z,19Z)-2-lysophosphatidylcholine (MNXM1091655) + Triacylglycerol (14:0/20:5(5Z,8Z,11Z,14Z,17Z)/16:0) (MNXM1094163)
Not balanced or not checked.
Compounds:
- 1,2-Diacyl-sn-glycerol(14:0/20:5(5Z,8Z,11Z,14Z,17Z)) (MNXM1091508; biggM:12dgr140205n3)
- Phosphatidylcholine(22:6(4Z,7Z,10Z,13Z,16Z,19Z)/16:0) (MNXM1093810; biggM:pc226n3160)
- 1-22:6(4Z,7Z,10Z,13Z,16Z,19Z)-2-lysophosphatidylcholine (MNXM1091655; biggM:1agpc226)
- Triacylglycerol (14:0/20:5(5Z,8Z,11Z,14Z,17Z)/16:0) (MNXM1094163; biggM:tag140205n3160)

The same reaction in each source database:
- BiGG PLDAGAT_MYRS_EPA_PALM_PC_7_c (Phospholipid: diacylglycerol acyltransferase (14:0/20:5(5Z,8Z,11Z,14Z,17Z)/16:0)): 1-22:6(4Z,7Z,10Z,13Z,16Z,19Z)-2-lysophosphatidylcholine + Triacylglycerol (14:0/20:5(5Z,8Z,11Z,14Z,17Z)/16:0) = 1,2-Diacyl-sn-glycerol(14:0/20:5(5Z,8Z,11Z,14Z,17Z)) + Phosphatidylcholine(22:6(4Z,7Z,10Z,13Z,16Z,19Z)/16:0)
